Organism: Pseudomonas aeruginosa PAO1
Location: Cytoplasmic
Specific function: catalytic activity

Protein: hypothetical protein (PA4774)